Reaction class: C2b-C3b:*-*:C1b+N2b-C1b+N3a; N2b-N3a:O1b-*:C2b-C3b
KEGG reaction class RC01076 (atom-type changes at the reaction centre, the different atoms and the matched atoms)

Substrate-product pairs
  Indole-3-acetaldehyde oxime / 3-Indoleacetonitrile
  4-Hydroxyphenylacetonitrile / (Z)-4-Hydroxyphenylacetaldoxime
  Phenylacetonitrile / (Z)-Phenylacetaldehyde oxime

Reactions
  Indole-3-acetaldehyde oxime <=> 3-Indoleacetonitrile + H2O (R04093)
  (Z)-4-Hydroxyphenylacetaldoxime <=> 4-Hydroxyphenylacetonitrile + H2O (R04306)
  (Z)-Phenylacetaldehyde oxime <=> Phenylacetonitrile + H2O (R07638)

Pathways
  Tryptophan metabolism (rn00380)
  Cyanoamino acid metabolism (rn00460)
  Styrene degradation (rn00643)
  Metabolic pathways (rn01100)
  Biosynthesis of secondary metabolites (rn01110)
  Microbial metabolism in diverse environments (rn01120)

Orthologs
  phenylacetaldehyde oxime monooxygenase [EC:1.14.14.44] (K00495)
  phenylacetaldoxime dehydratase [EC:4.8.1.4] (K10566)
  indoleacetaldoxime dehydratase [EC:4.8.1.3] (K11868)
  4-hydroxyphenylacetaldehyde oxime monooxygenase [EC:1.14.14.37] (K13029)
